# WASH complex, variant WASH4P/WASHC2C
Organism: Homo sapiens
Complex Portal accession: CPX-1170
Also called: WASP and Scar homologue complex; SHRC; WASH regulatory complex

Acts as a nucleation-promoting factor to stimulate the Arp2/3 complex to mediate actin polymerisation and create patches of actin filaments on early endosomes that may be involved in the production and/or scission of endosomal tubules. The complex is required for the trafficking of specific proteins as actin filaments also mediate myosin-driven short-range movement of proteins within endosomal compartments. The WASH complex is recruited to endosomes by the retromer complex. WASH genes duplicated to multiple chromosomal ends during evolution, and the WASH repertoire of humans, and therefore the number of complex variants, may vary among individuals.

Properties: The complex is maintained in an inactive conformation through inter- and intramolecular interactions that can be disrupted by specific signal inputs leading to release of the inhibited VCA domain of WASH4P and subsequent activity towards Arp2/3.

Gene Ontology: early endosome membrane (GO:0031901); WASH complex (GO:0071203); regulation of Arp2/3 complex-mediated actin nucleation (GO:0034315); endosomal transport (GO:0016197)

Components:
- WASH4P (Putative WAS protein family homolog 4, UniProt A8MWX3)
- WASHC5 (WASH complex subunit 5, UniProt Q12768)
- WASHC4 (WASH complex subunit 4, UniProt Q2M389)
- WASHC3 (WASH complex subunit 3, UniProt Q9Y3C0)
- WASHC2C (WASH complex subunit 2C, UniProt Q9Y4E1)

Disease: Mental retardation, autosomal recessive 43 (MRT43): A disorder characterized by significantly below average general intellectual functioning associated with impairments in adaptive behavior and manifested during the developmental period. This condition is linked to mutation of WASHC4 protein and destabilization of the WASH complex.
hu.MAP: huMAP3_05454.1
Evidence: biological system reconstruction evidence based on inference from background scientific knowledge used in manual assertion (ECO:0005547)
References: PMID 18159949, PMID 23721880